Automatic matches of the figure's words to Homo sapiens gene names (unchecked): TLR1, SCIMP, TLR2, PIN1, ITCH, RNF11, TLR6, MAL, RELA, 108348016, TLR3, CYLD, OTULIN, BCL3, LBP, CD14, TOLLIP, ST2, TRAF1, PELI2, PELI3, SHARPIN, TLR5, TAB2, ECSIT, TANK, RIPK1, FADD, ZBP1, RIPK3, MLKL, ELK4, FOS, ATF1, CEBPE, CEBPB, ATF4, ELF4, CEBPA, IRF7, JUN, IRF3, MITF, NFATC2, SMAD3, SRF, STAT2, SMAD2, STAT3, SP1, AIM2, CCL5, CCL3, CCL1, CCL4, CCL2, CCL20, CCL15, CCL11, CCL18, CCL17, CCL19, CSF3, CSF2, FASLG, IL12A, IL21, IL13, IL20, IL15, IL18, IL19, IL24, IL32, KITLG, IL36A, LTA, LIF, TGFB3, TGFB1, TGFB2, TNF, NLRP7, TLR10, DHX9, MAVS, TRAF2, NLRP9, NEDE, TYK2, NAIP, CASP1, MEX3C, MUL1, TRIM32, TRIM31, TRIM55, TRIM25, CGAS, IFNA2, IFNA1, IFNA4, IFNA13, IFNA14, IFNA10, IFNE, IFNA17, IFNG, IFNK, IFNL3, IFNL4, IFNL1, IFNLR1, NLRP6
Automatic matches of the figure's words to Mus musculus gene names (unchecked): Tlr1, Scimp, Tlr2, Pin1, Itch, Rnf11, Tlr6, Mal, Rela, Tlr3, Cyld, Otulin, Bcl3, Lbp, Cd14, Tollip, nd, Traf1, Peli2, Peli3, Sharpin, Tlr5, Tab2, Tab1, Ecsit, Tank, Tbk1, Ripk1, Fadd, Zbp1, Ripk3, Mlkl, Elk4, Fos, Atf1, Cebpe, Cebpb, Atf2, Atf4, Elf4, Cebpa, Fosl1, Irf7, Fosl2, Jun, Irf3, Junb, Jund, Mitf, Nfatc2, Smad3, Srf, Stat2, Smad2, Stat3, Sp1, Aim2, Ccl5, Ccl3, Ccl1, Ccl4, Ccl2, Ccl20, Ccl11, Ccl9, Ccl17, Ccl19, Ccl12, Ccl22, Ccl21b, Csf3, Csf2, Cxcl1, Cxcl9, Cxcl12, Cxcl3, Il12a, Il21, Il13, Il20, Il22, Il15, Il18, Il19, Il24, Il36a, Lta, Lif, Tgfb3, Tgfb1, Tgfb2, Tnf, Xcl1, Dhx9, Mavs, Traf2, Tlr11, Tyk2, Naip2, Casp1, Mex3c, Mul1, Trim32, Trim31, Trim55, Trim25, Cgas, Ifna2, Ifnab, Ifna1, Ifna4, Ifna13, Ifna11, Ifna15, Ifna14, Ifna12, Ifna10, Ifne, Ifna, Ifng, Ifnk, Ifnz, Ifnl3, Ifnlr1, Tlr13, Nlrp6, da

Caption: Quantitation of PRR pathway proteins within mouse BMDMs. LC-PRM assays were performed to quantitate proteins of the core TLR4 pathway. In the absence of an LC-PRM measurement, an RNA-seq estimate was used. Selected clusters of nodes are indicated by encircled numbers: 1. TLR receptors, 2. myddosome signaling complex, 3. triffosome signaling complex, 4. NFκB pathway, 5. MAP kinase signaling, 6. gene expression of cytokines, 7. STING and MAVS signaling, 8. inflammasomes, 9. interferon pathway. This signaling network is described in detail in our earlier article. n.d., not detected.
Paper: Absolute protein quantitation of the mouse macrophage Toll-like receptor and chemotaxis pathways. Nathan P. Manes, et al. Sci Data. 2022;9:491. PMC9374760, F3
Pathway figure: Absolute protein quantitation of the mouse macrophage Toll-like receptor and chemotaxis pathways
